Organism: Mus musculus
Source: CORUM
Purification: cosedimentation through density gradients
Reference: PMID 23251700

Subunits (2):
- Tfap2a (transcription factor AP-2, alpha): Transcription factor AP-2-alpha 
- Kremen1 (kringle containing transmembrane protein 1): Kremen protein 1

Complex: Kremen1-AP-2 complex
Functions: regulation of Wnt signaling pathway
